Rab5a: innate immunity interactions
Curated in InnateDB. Organism: Mus musculus.

- Eed physically associates with Rab5a (physical association). coimmunoprecipitation, stem cell, embryo, PMID 24457600